Left side:
- zolasartan [zolasartan(2−)]: CHEBI:149524; formula C24H18BrClN6O3, charge -2; SMILES CCCCc1nc(Cl)c(C(=O)[O-])n1Cc1ccc2oc(-c3ccccc3-c3nnn[n-]3)c(Br)c2c1
- UDP-alpha-D-glucuronate [UDP-α-D-glucuronate(3−)]: CHEBI:58052; formula C15H19N2O18P2, charge -3; SMILES O=C([O-])[C@H]1O[C@H](OP(=O)([O-])OP(=O)([O-])OC[C@H]2O[C@@H](n3ccc(=O)[nH]c3=O)[C@H](O)[C@@H]2O)[C@H](O)[C@@H](O)[C@@H]1O
Right side:
- zolarsartan-2-N-beta-D-glucuronide [zolarsartan-2-N-β-D-glucuronide(2−)]: CHEBI:149528; formula C30H26BrClN6O9, charge -2; SMILES CCCCc1nc(Cl)c(C(=O)[O-])n1Cc1ccc2oc(-c3ccccc3-c3nnn([C@@H]4O[C@H](C(=O)[O-])[C@@H](O)[C@H](O)[C@H]4O)n3)c(Br)c2c1
- UDP [UDP(3−)]: CHEBI:58223; formula C9H11N2O12P2, charge -3; SMILES O=c1ccn([C@@H]2O[C@H](COP(=O)([O-])OP(=O)([O-])[O-])[C@@H](O)[C@H]2O)c(=O)[nH]1
Reaction SMILES (left to right): CCCCC1=NC(Cl)=C(C(=O)[O-])N1CC1=CC2=C(C=C1)O/C(C1=CC=CC=C1C1=NN=N[N-]1)=C\2Br.O=C1C=CN([C@@H]2O[C@H](COP(=O)([O-])OP(=O)([O-])O[C@H]3O[C@H](C(=O)[O-])[C@@H](O)[C@H](O)[C@H]3O)[C@@H](O)[C@H]2O)C(=O)N1>>CCCCC1=NC(Cl)=C(C(=O)[O-])N1CC1=CC2=C(C=C1)O/C(C1=CC=CC=C1C1=NN([C@@H]3O[C@H](C(=O)[O-])[C@@H](O)[C@H](O)[C@H]3O)N=N1)=C\2Br.O=C1C=CN([C@@H]2O[C@H](COP(=O)([O-])OP(=O)([O-])[O-])[C@@H](O)[C@H]2O)C(=O)N1
Status: approved, chemically balanced.

Enzymes curated in Swiss-Prot (2 proteins, 2 organisms):
- Homo sapiens (Human): UGT1A3, UDP-glucuronosyltransferase 1A3 (P35503; physiological direction left-to-right; experimental; PMID:18674515)
- Rattus norvegicus (Rat): Ugt1a3, UDP-glucuronosyltransferase 1A3 (Q64637; physiological direction left-to-right; by similarity)

Literature: PMID:18674515

These participants make up RHEA:63748: zolasartan + UDP-alpha-D-glucuronate = zolarsartan-2-N-beta-D-glucuronide + UDP
Gene Ontology function: GO:0015020 glucuronosyltransferase activity
Specific form of: glucuronate acceptor + UDP-alpha-D-glucuronate = acceptor beta-D-glucuronoside + UDP + H(+) (RHEA:21032)
